Pathway figure: Redox signaling responses in DCs and T cells during T cell activation
Paper: Redox Remodeling as an Immunoregulatory Strategy. Zhonghua Yan, et al. Biochemistry. ;49(6):1059. PMC2820725, F4
Candidate Homo sapiens genes, from OCR of the figure and alias matching: CD28, CD80, CD86, LCK, LAT, GRB2

Caption: Redox signaling responses in DCs and T cells during T cell activation. (A) Redox signaling in DCs. The TCR-antigen•MHC complex interaction and the co-stimulatory signal results in an immediate early pro-oxidant response in DCs with ROS production e.g. by lipoxygenase and NADPH oxidase. Low levels of ROS act as signaling molecules to inhibit protein tyrosine phosphatases (PTPs) and activate protein kinases. ROS also activates the NF-κB pathway, which stimulates the expression of γ-glutamylcysteine ligase, thus increasing GSH synthesis. GSH activates the AP1 signaling pathway and initiates an antioxidant response. We postulate that system xc--dependent cystine uptake, GSH export and degradation into extracellular cysteine are stimulated as part of this response. (B) TCR signaling in T cells. Stimulation of T cells by DCs via the TCR results in phosphorylation and activation of ZAP-70 by leukocyte-specific protein tyrosine kinase (LCK). ZAP-70 directly phosphorylates the adaptor protein LAT and causes the assembly of multiprotein signaling complexes. Recruitment of the growth factor receptor bound protein 2 (GRB2) and phospholipase C γ1 (PLCγ1) to LAT leads to activation of downstream Ras and calcium signaling pathways.
